EC 1.4.1.1: alanine dehydrogenase

Reaction catalysed:
- L-alanine + NAD(+) + H2O = pyruvate + NH4(+) + NADH + H(+)
Class: Oxidoreductases (EC 1.-.-.-) > Acting on the CH-NH2 group of donors (EC 1.4.-.-) > With NAD(+) or NADP(+) as acceptor (EC 1.4.1.-)
Rhea reactions: L-alanine + NAD(+) + H2O = pyruvate + NH4(+) + NADH + H(+) (RHEA:18405)
Cofactors recorded on its proteins: Mg(2+) (3)
Pathways recorded on its proteins:
- Amino-acid degradation; L-alanine degradation via dehydrogenase pathway; NH(3) and pyruvate from L-alanine (31)
- Organosulfur degradation; alkanesulfonate degradation (2)

Swiss-Prot proteins (34 in 25 organisms):
- Archaeoglobus fulgidus (strain ATCC 49558 / DSM 4304 / JCM 9628 / NBRC 100126 / VC-16): ala (O28608)
- Bacillus subtilis (strain 168): ald (Q08352)
- Bilophila wadsworthia: ald (Q9AIK2)
- Bilophila wadsworthia (strain 3_1_6): ald (E5Y944)
- Geobacillus stearothermophilus (Bacillus stearothermophilus): ald (P17557)
- Halomonas elongata (strain ATCC 33173 / DSM 2581 / NBRC 15536 / NCIMB 2198 / 1H9): ald (E1V931)
- Lysinibacillus sphaericus (Bacillus sphaericus): ald (P17556)
- Methanococcus maripaludis (strain DSM 14266 / JCM 13030 / NBRC 101832 / S2 / LL): ald (Q6LX40)
- Mycobacterium tuberculosis (strain ATCC 25618 / H37Rv): ald (P9WQB1)
- Mycobacterium tuberculosis (strain CDC 1551 / Oshkosh): ald (P9WQB0)
- Mycolicibacterium smegmatis (strain ATCC 700084 / mc(2)155) (Mycobacterium smegmatis): ald (A0QVQ8)
- Oceanobacillus iheyensis (strain DSM 14371 / CIP 107618 / JCM 11309 / KCTC 3954 / HTE831): ald (Q8CX61)
- Staphylococcus aureus (strain COL): ald1 (Q5HFY4), ald2 (Q5HF65)
- Staphylococcus aureus (strain MRSA252): ald1 (Q6GGW9), ald2 (Q6GFZ8)
- Staphylococcus aureus (strain MSSA476): ald1 (Q6G9C3), ald2 (Q6G8L8)
- Staphylococcus aureus (strain MW2): ald1 (Q8NWQ3), ald2 (Q8NW54)
- Staphylococcus aureus (strain Mu50 / ATCC 700699): ald1 (P63478), ald2 (Q931P7)
- Staphylococcus aureus (strain N315): ald1 (P99151), ald2 (Q99TF4)
- Staphylococcus aureus (strain NCTC 8325 / PS 47): ald1 (Q2FYJ2), ald2 (Q2FXL7)
- Staphylococcus aureus (strain USA300): ald1 (Q2FH00), ald2 (Q2FG29)
- Staphylococcus aureus (strain bovine RF122 / ET3-1): ald1 (Q2YY66), ald2 (Q2YTD1)
- Staphylococcus epidermidis (strain ATCC 12228 / FDA PCI 1200): ald (Q8CNW8)
- Staphylococcus epidermidis (strain ATCC 35984 / DSM 28319 / BCRC 17069 / CCUG 31568 / BM 3577 / RP62A): ald (Q5HNJ6)
- Staphylococcus haemolyticus (strain JCSC1435): ald (Q4L750)
- Staphylococcus saprophyticus subsp. saprophyticus (strain ATCC 15305 / DSM 20229 / NCIMB 8711 / NCTC 7292 / S-41): ald (Q49YD9)
